Organism: Escherichia coli K-12 MG1655
Source: CoryneRegNet 7

Activated targets (1):
- bssS (b1060), regulator of biofilm formation: experimental (RegulonDB)

Regulon: yhaJ regulon
Regulator gene: b3105, DNA-binding transcriptional activator YhaJ
